Pathway figure: Underlying mechanisms of Tregs in PAH
Paper: The Role of Regulatory T Cells in Pulmonary Arterial Hypertension. Haihua Qiu, et al. J Am Heart Assoc. 2019 Dec 3;8(23):e014201. PMC6912965, F1
Candidate Homo sapiens genes, from OCR of the figure and alias matching: CCND1, BMPR2, RHOA

Caption: Underlying mechanisms of Tregs in PAH. Tregs repair injured PAECs and endothelium integrity by secreting interleukin‐10 and upregulating BMPR2 expression. Tregs inhibit excessive PASMC proliferation and apoptosis resistance by suppressing the Akt and ERK pathway, reducing cyclin D1 and CDK expression, and restraining the RhoA/ROCK pathway. Tregs regulate abnormal fibroblast proliferation and activation by suppressing TGF‐β and FGF‐9 production, inhibiting the CXCL12–CXCR4 axis, suppressing leukotriene B4 production, and directly secreting interleukin‐10 and interferon‐γ. BMPR2 indicates bone morphogenetic protein receptor type 2; CDK, cyclin‐dependent kinase; CXCL12–CXCR4, chemokine (C‐X‐C motif) ligand 12—CXC receptor 4; ERK, extracellular signal‐regulated kinase; FGF‐9, fibroblast growth factor‐9; LTB4, leukotriene B4; PAEC, pulmonary arterial endothelial cell; PASMC, pulmonary arterial smooth muscle cell; TGF‐β, transforming growth factor‐β.
